Caption: Effect of butyrate on methylation of oncogene HEY1. Butyrate reduces HEY1 expression through increasing the methylation of its promoter. This leads to decreased phosphorylation of mutant p53; mutant p53 can increase PI3K/Akt pathway to promote cancer initiation and progression. It also decreases Notch and HDAC activities. DNMT is increased, which increases methylation of oncogenes, reducing their expression. Abbreviations: Bcl-2, B-cell lymphoma 2; DNMT, DNA methyltransferase; HEY1, Hes related family BHLH transcription factor with YRPW motif 1; HIF1, hypoxia-inducible factor 1; mTOR, mammalian target of rapamycin; NICD, intracellular domain of the notch protein; PI3K/Akt, phosphoinositide 3-kinase/Protein kinase B.
Paper: Effects of Intestinal Microbial–Elaborated Butyrate on Oncogenic Signaling Pathways. Jiezhong Chen, et al. Nutrients. 2019 May;11(5):1026. PMC6566851, Figure 7
Pathway figure: Effect of butyrate on methylation of oncogene HEY1
